# L-Methionine <=> 4-Methylthio-2-oxobutanoic acid
KEGG reaction R13448

Equation:
L-Methionine <=> 4-Methylthio-2-oxobutanoic acid

Compounds:
  L-Methionine (C00073, C5H11NO2S)
  4-Methylthio-2-oxobutanoic acid (C01180, C5H8O3S)
